Enzyme: validamycin A dioxygenase
EC 1.14.11.52
Class: Oxidoreductases > Acting on paired donors, with incorporation or reduction of molecular oxygen > With 2-oxoglutarate as one donor, and incorporation of one atom of oxygen into each donor
Systematic name: validamycin-A,2-oxoglutarate:oxygen oxidoreductase (6'-hydroxylating)
Also called: vldW (gene name)

[Reaction]
* validamycin A + 2-oxoglutarate + O2 = validamycin B + succinate + CO2

[Reactions in KEGG]
* Validamycin A + 2-Oxoglutarate + Oxygen <=> Validamycin B + Succinate + CO2 (R11340)

[Substrates]
* validamycin A; 2-oxoglutarate; O2

[Products]
* validamycin B; succinate; CO2

[Pathways]
* Acarbose and validamycin biosynthesis (map00525)
* Biosynthesis of secondary metabolites (map01110)

[Comment]
* The enzyme was characterized from the bacterium Streptomyces hygroscopicus subsp. limoneus. Requires Fe2+.

[Orthologs]
* validamycin A dioxygenase (vldW, K21036)

[History]
* EC 1.14.11.52 created 2016

[References]
* Almabruk KH et al. The alpha-ketoglutarate/Fe(II)-dependent dioxygenase VldW is responsible for the formation of validamycin B. Chembiochem 13:2209-11 (2012) PMID:22961651
